Terpenoid backbone biosynthesis in Acetobacter tropicalis
Subsystem of Ankrah2021 - Genome scale metabolic model of Drosophila gut microbe Acetobacter tropicalis (BioModels MODEL2002040004), a genome-scale metabolic model of Acetobacter tropicalis. It holds 11 reactions and 10 genes.

- Glyceraldehyde 3-phosphate + H+ + Pyruvate => CO2 + 1-deoxy-D-xylulose 5-phosphate in the cytoplasm. 1-deoxy-D-xylulose 5-phosphate synthase (EC 2.2.1.7), encoded by AtDm6_1004 or AtDm6_0311.
- 1-deoxy-D-xylulose 5-phosphate + H+ + NADPH => 2-C-methyl-D-erythritol 4-phosphate + NADP+ in the cytoplasm. 1-deoxy-D-xylulose reductoisomerase (EC 1.1.1.267), encoded by AtDm6_0708.
- 2-C-methyl-D-erythritol 4-phosphate + CTP + H+ => 4-(cytidine 5-diphospho)-2-C-methyl-D-erythritol + Diphosphate in the cytoplasm. 2-C-methyl-D-erythritol 4-phosphate cytidylyltransferase (EC 2.7.7.60), encoded by AtDm6_2454.
- 4-(cytidine 5-diphospho)-2-C-methyl-D-erythritol + ATP => 2-phospho-4-(cytidine 5-diphospho)-2-C-methyl-D-erythritol + ADP + H+ in the cytoplasm. 4-(cytidine 5'-diphospho)-2-C-methyl-D-erythritol kinase (EC 2.7.1.148), encoded by AtDm6_0169.
- 2-phospho-4-(cytidine 5-diphospho)-2-C-methyl-D-erythritol => 2-C-methyl-D-erythritol 2,4-cyclodiphosphate + CMP in the cytoplasm. 2-C-methyl-D-erythritol 2,4-cyclodiphosphate synthase (EC 4.6.1.12), encoded by AtDm6_2454.
- 2-C-methyl-D-erythritol 2,4-cyclodiphosphate + NADH => 1-hydroxy-2-methyl-2-(E)-butenyl 4-diphosphate + H2O + NAD+ in the cytoplasm. 2C-methyl-D-erythritol 2,4 cyclodiphosphate dehydratase (EC 1.17.7.1), encoded by AtDm6_2930.
- 1-hydroxy-2-methyl-2-(E)-butenyl 4-diphosphate + H+ + NADH => Dimethylallyl diphosphate + H2O + NAD+ in the cytoplasm. 1-hydroxy-2-methyl-2-(E)-butenyl 4-diphosphate reductase (dmpp) (EC 1.17.1.2), encoded by AtDm6_3300.
- Dimethylallyl diphosphate + Isopentenyl diphosphate => Geranyl diphosphate + Diphosphate in the cytoplasm. Dimethylallyltranstransferase (EC 2.5.1.1), encoded by AtDm6_0156 and AtDm6_2840.
- Geranyl diphosphate + Isopentenyl diphosphate => Farnesyl diphosphate + Diphosphate in the cytoplasm. Geranyltranstransferase (EC 2.5.1.10), encoded by AtDm6_0156 and AtDm6_2840.
- 1-hydroxy-2-methyl-2-(E)-butenyl 4-diphosphate + H+ + NADH => H2O + Isopentenyl diphosphate + NAD+ in the cytoplasm. 1-hydroxy-2-methyl-2-(E)-butenyl 4-diphosphate reductase (ipdp) (EC 1.17.1.2), encoded by AtDm6_3300.
- ATP + (R)-Mevalonate => R-5-Phosphomevalonate + ADP + H+ in the cytoplasm. MEVK (EC 2.7.1.36), encoded by AtDm6_2165.

Genes: AtDm6_1004, AtDm6_0311, AtDm6_0708, AtDm6_2454, AtDm6_0169, AtDm6_2930, AtDm6_3300, AtDm6_2165, AtDm6_0156, AtDm6_2840